# 2-formylbenzoate dehydrogenase
EC 1.2.1.78
Class: Oxidoreductases > Acting on the aldehyde or oxo group of donors > With NAD+ or NADP+ as acceptor
Systematic name: 2-formylbenzoate:NAD+ oxidoreductase
Also called: 2-carboxybenzaldehyde dehydrogenase; 2CBAL dehydrogenase; PhdK

Reaction
2-formylbenzoate + NAD+ + H2O = o-phthalic acid + NADH + H+

Reactions in KEGG
2-Carboxybenzaldehyde + NAD+ + H2O <=> Phthalate + NADH + H+ (R05643)

Substrates
2-formylbenzoate; NAD+; H2O

Products
o-phthalic acid; NADH; H+

Pathways
Polycyclic aromatic hydrocarbon degradation (map00624)
Microbial metabolism in diverse environments (map01120)

Comment
The enzyme is involved in phenanthrene degradation.

Orthologs
2-formylbenzoate dehydrogenase (phdK, K18275)

History
EC 1.2.1.78 created 2010

References
Iwabuchi T and Harayama S. Biochemical and genetic characterization of 2-carboxybenzaldehyde dehydrogenase, an enzyme involved in phenanthrene degradation by Nocardioides sp. strain KP7. J Bacteriol 179:6488-94 (1997) PMID:9335300
Kiyohara et al. Isolation and some properties of NAD-linked 2-carboxybenzaldehyde dehydrogenase in Alcaligenes faecalis AFK 2 grown on phenanthrene. J Gen Appl Microbiol 27:443-455 (1981)
